Pathway figure: Identification of crucial genes and metabolites regulating the eggshell brownness in chicken
Paper: Identification of crucial genes and metabolites regulating the eggshell brownness in chicken. Jing Yang, et al. BMC Genomics. 2022;23:761. PMC9677642, F7
Possible Homo sapiens genes, matched automatically to the figure's text: SLC25A38, ABCG2, FECH, ABCB10, CPOX, PPOX, ALAD, HMBS, UROS, UROD

Caption: Schematic representation of protoporphyrin IX/heme biosynthetic pathway. ALAS1, δ-aminolevulinate synthase 1; ALAD, aminolevulinate dehydratase; HMBS, hydroxymethylbilane synthase; UROS, uroporphyrinogen III synthase; UROD, uroporphyrinogen decarboxylase; CPOX, coproporphyrinogen oxidase; PPOX, protoporphyrinogen oxidase; FECH, ferrochelatase. The red plus sign indicates activation
